Pseudomonas aeruginosa PA14 (BioModels MODEL2205090001): Tropane, piperidine and pyridine alkaloid biosynthesis
Organism: Pseudomonas aeruginosa UCBPP-PA14
5 reactions and 5 genes.
The model assigns no subsystems; reactions are grouped by the KEGG pathway of their KEGG reaction, so a group may be only a fragment of its pathway.

1. AAPSAS (AADSACYCL), EC 1.2.1.31, 1.4.1.18
   H+ + H2O + 2,3,4,5-Tetrahydropyridine-2-carboxylate <-> L 2 Aminoadipate 6 semialdehyde  (cytosol)
   Genes: PA_s0001

2. PPD2CSPp spontaneous cyclization reaction (AOXHEXCYCL)
   6-Amino-2-oxohexanoate <-> H2O + Delta1-Piperideine-2-carboxylate  (cytosol)
   Genes: PA_s0001

3. L PipecolateNADP 2 oxidoreductase (1PPDCRc), EC 1.5.1.21, 1.5.1.1, 1.5.1.25
   H+ + NADPH + Delta1-Piperideine-2-carboxylate -> NADP+ + L-Pipecolate  (cytosol)
   Genes: PA14_48020

4. Lysine decarboxylase (LYSDC), EC 4.1.1.18, 4.1.1.19
   H+ + L-Lysine -> 1,5-Diaminopentane + CO2  (cytosol)
   Genes: PA14_41020

5. Phenylalanine transaminase (PHETA1), EC 2.6.1.9, 2.6.1.1, 2.6.1.5, 2.6.1.57
   2-Oxoglutarate + L-Phenylalanine <-> L-Glutamate + Phenylpyruvate  (cytosol)
   Genes: PA14_23500 or PA14_53010

Genes: PA14_48020, PA_s0001, PA14_41020, PA14_23500, PA14_53010